Mitophagy during oocyte aging in human, mouse, and Drosophila: implications for oocyte quality and mitochondrial disease
The role of mitophagy during oocyte aging in human, mouse, and Drosophila: implications for oocyte quality and mitochondrial disease. Rachel T Cox, et al. Reprod Fertil. 2021 Dec;2(4):R113-R129. PMC8801022, F2

Mitochondrial quality control pathways. Mechanisms governing mitochondrial turnover can be subdivided into six major pathways (see Box 1 for further detail). Representative cellular cues that stimulate each pathway are at the top and examples of the process and the proteins required for each pathway are listed at the bottom. Pathways 1–5 ultimately result in the mitochondrion engulfed in an autophagosome membrane (green) that will fuse with the lysosome, destroying the organelle. The source of this membrane differs depending on the pathway (pathways 3 and 4) and in some instances has not yet been identified (pathways 1 and 2). Mitochondria are also turned over by non-selective autophagy (pathway 5). Mitochondrial derived vesicles turn over small portions of the mitochondrion () by transporting them to the lysosome, arguably distinct from mitophagy because autophagosomes are not involved (pathway 6). RAB9-dependent alternative/non-canonical mitophagy involves autophagosomes but not ATG5 or 7 (). Figure created with BioRender.

Automatic matches of the figure's words to Drosophila melanogaster gene names (unchecked): Pink1, Atg13, chy, Rab9
Automatic matches of the figure's words to Homo sapiens gene names (unchecked): PINK1, BCL2, FUNDC1, ATG13
Automatic matches of the figure's words to Mus musculus gene names (unchecked): Pink1, Bcl2, Fundc1, Atg13, Rab9
